# Glycine - Mycobacteriaceae

Organism: Mycobacteriaceae
Source: RegPrecise 3
Regulator type: RNA regulatory element
Genomes: Mycobacterium tuberculosis H37Rv (3 genes); Mycobacterium sp. JLS (1 genes); Mycobacterium marinum M (6 genes); Mycobacterium avium 104 (1 genes); Mycobacterium smegmatis str. MC2 155 (1 genes); Mycobacterium flavescens PYR-GCK (1 genes); Mycobacterium vanbaalenii PYR-1 (1 genes); Mycobacterium abscessus ATCC 19977 (1 genes)

Regulated gene orthologs, most conserved first:
- gcvB (Glycine dehydrogenase [decarboxylating] (glycine cleavage system P protein) (EC 1.4.4.2)): 8 of 8 genomes (Rv1832, Mjls_2871, MMAR_0211, MAV_2884, MSMEG_3642, Mflv_3398, Mvan_3131, MAB_2407)
- glyA2 (Serine hydroxymethyltransferase (EC 2.1.2.1)): 2 of 8 genomes (Rv0070c, MMAR_0208)
- sdaA (L-serine dehydratase (EC 4.3.1.17)): 2 of 8 genomes (Rv0069c, MMAR_0207)
- gcvT (Aminomethyltransferase (glycine cleavage system T protein) (EC 2.1.2.10)): 1 of 8 genomes (MMAR_0210)
- gcvH (Glycine cleavage system H protein): 1 of 8 genomes (MMAR_0209)

Biological process: Glycine metabolism
Effector: Glycine
Regulator family: RF00504
